Pathway: putrescine biosynthesis via L-ornithine pathway
Organism: Caenorhabditis elegans

Class: Amine and polyamine biosynthesis

Sub-pathway: putrescine from L-ornithine
Step 1 of 1: Ornithine decarboxylase, gene odc-1, UniProt P41931, EC 4.1.1.17
  L-ornithine + H(+) = putrescine + CO2 [RHEA:22964] PMID:7498733, PMID:19762559
  Cofactors: pyridoxal 5'-phosphate
  Regulation: Inhibited by antizyme (AZ) in response to polyamine levels. AZ inhibits the assembly of the functional homodimer by binding to ODC monomers and targeting them for ubiquitin-independent proteolytic destruction by the 26S proteasome.
  Function: Catalyzes the first and rate-limiting step of polyamine biosynthesis that converts ornithine into putrescine, which is the precursor for the polyamines, spermidine and spermine (PubMed:19762559, PubMed:7498733). Polyamines are essential for cell proliferation and are implicated in cellular processes, ranging from DNA replication to apoptosis (PubMed:19762559).
  Evidence for the pathway: experimental (PMID:7498733)
